# SYT11
Type: protein
Organism: Homo sapiens
Identifier: Q9BT88
Protein name: Synaptotagmin-11

Curated causal relations that act on it:
1. PRKN (E3 ubiquitin-protein ligase parkin) destabilizes SYT11 by polyubiquitination.
  Evidence (PMID 12925569; Homo sapiens, HEK-293 cell): Parkin binds to the C2A and C2B domains of synaptotagmin XI resulting in the polyubiquitination of synaptotagmin XI. Parkin-mediated ubiquitination also enhances the turnover of sytXI.